glycyl-tRNA synthetase
KEGG ortholog K14164
Symbol: glyQS
EC: 6.1.1.14

## Reactions catalysed
* ATP + Glycine + tRNA(Gly) <=> AMP + Diphosphate + Glycyl-tRNA(Gly) (R03654)

## Pathways
* Aminoacyl-tRNA biosynthesis (map00970)

## Functional classification
* KEGG Orthology (KO) > Brite Hierarchies > Protein families: genetic information processing > Transfer RNA biogenesis
* Enzymes > 6. Ligases > 6.1  Forming carbon-oxygen bonds > 6.1.1  Ligases forming aminoacyl-tRNA and related compounds > 6.1.1.14  glycine---tRNA ligase
* Transfer RNA biogenesis > Prokaryotic type > Aminoacyl-tRNA synthetases (AARSs) > Other AARSs
* Aminoacyl-tRNA synthetases [br01613.html] > Aminoacyl-tRNA synthetases in prokaryotes and eukaryotes

## Genes in model organisms
* Arabidopsis thaliana (thale cress): EDD1
* Oryza sativa japonica (Japanese rice): 4339847

## Cross-references
* GO: 0004820

## References
* Mazauric MH et al. An example of non-conservation of oligomeric structure in prokaryotic aminoacyl-tRNA synthetases. Biochemical and structural properties of glycyl-tRNA synthetase from Thermus thermophilus. Eur J Biochem 241:814-26 (1996) PMID:8944770
* Uwer U et al. Inactivation of a glycyl-tRNA synthetase leads to an arrest in plant embryo development. Plant Cell 10:1277-94 (1998) PMID:9707529
